USP24 (ubiquitin specific peptidase 24)
Signalling relations curated in SPIKE. Organism: Homo sapiens.

- Upstream: ATM regulates (effect not stated) USP24 by phosphorylation [Matsuoka 2007, PMID 17525332]